# Na+/glucose cotransporter 2 (UniProt Q6XUI1, BMDBP02282)

Organism: Bos taurus
Type: enzyme
General function: Involved in transporter activity

## Associated metabolites
Sodium